A drug

Properties
  Formula: C15H21NO2. HCl
  Exact mass: 283.1339
  Mol weight: 283.79

Efficacy
  Analgesic (narcotic), Antispasmodic, Opioid receptor agonist

Targets
  OPRM1

Pathways of the targets
  Neuroactive ligand-receptor interaction (hsa04080)
  Morphine addiction (hsa05032)

Interactions
  Drug interaction

Class
  Neuropsychiatric agent
  DG01564  Opioid receptor agonist
  DG01563  mu-Opioid receptor agonist
  Analgesic
  DG01984  Opioid analgesics

This drug is Meperidine hydrochloride (USP).
KEGG drug D01383
Also called: Pethidine hydrochloride (JP18); Demerol (TN)

Products
  Other

Classification
  Anatomical Therapeutic Chemical (ATC) classification > N NERVOUS SYSTEM > N02 ANALGESICS > N02A OPIOIDS > N02AB Phenylpiperidine derivatives > N02AB02 Pethidine
  USP drug classification > Analgesics > Opioid Analgesics, Short-acting > Meperidine
  Therapeutic category of drugs in Japan > 8  Narcotics > 82  Non-alkaloidal narcotics > 821  Synthetic narcotics > 8211  Phenylpiperazines
  Drug groups > Neuropsychiatric agent > DG01564  Opioid receptor agonist > DG01563  mu-Opioid receptor agonist > DG00816  Pethidine
  Drug groups > Analgesic > DG01984  Opioid analgesics > DG00816  Pethidine
  Target-based classification of drugs > G Protein-coupled receptors > Rhodopsin family > Opioid > OPRM1
  Drugs listed in the Japanese Pharmacopoeia > Chemicals

Comment
  Phenylpiperidine derivative
  Therapeutic category: 8211
  ATC code: N02AB02
  Chemical structure group: DG00816
  Product (DG00816): D01383<JP/US>
  Product (mixture): D03855<JP>

Cross-references
  CAS: 50-13-5
  PubChem: 7848446
  LigandBox: D01383
  NIKKAJI: J252.879G
